probable major facilitator superfamily (MFS) transporter probable MFS transporter (PA2701)

Organism: Pseudomonas aeruginosa PAO1
Location: Cytoplasmic Membrane